A drug

## Efficacy
  Diagnostic aid (dermal reactivity indicator)

The drug described above: Diphtheria toxin for schick test
KEGG drug D03861

## Cross-references
  PubChem: 17397946
